2-C-methyl-D-erythritol 2,4-cyclodiphosphate synthase (gene ISPF, UniProt Q5PEG2, HMDBP12230); also called MECDP-synthase, MECPP-synthase, MECPS

Organism: Salmonella enterica subsp. enterica serovar Paratyphi A str. ATCC 9150
EC: 4.6.1.12
Specific function: Involved in the biosynthesis of isopentenyl diphosphate (IPP) and dimethylallyl diphosphate (DMAPP), two major building blocks of isoprenoid compounds. Catalyzes the conversion of 4-diphosphocytidyl-2-C-methyl-D-erythritol 2-phosphate (CDP-ME2P) to 2-C-methyl-D-erythritol 2,4-cyclodiphosphate (ME-CPP) with a corresponding release of cytidine 5-monophosphate (CMP).
Domains: YgbB (PF02542)

Pathways:
Biosynthesis of secondary metabolites (map01110); isopentenyl diphosphate biosynthesis via DXP pathway; Terpenoid backbone biosynthesis (map00900)

Associated metabolites:
2-C-Methyl-D-erythritol

Gene Ontology:
Biological process: terpenoid biosynthetic process; isopentenyl diphosphate biosynthetic process, methylerythritol 4-phosphate pathway
Molecular function: metal ion binding; 2-C-methyl-D-erythritol 2,4-cyclodiphosphate synthase activity

References:
PMID 15531882